Persistent JunB activation in fibroblasts disrupts stem cell niche interactions enforcing skin aging.
Source: Biofactoid, through Pathway Commons. Organism: Homo sapiens.
The pairs below are inferred automatically from reactions and complexes. Any citations are for those, not for the pair itself.

Network:
JUNB controls expression of CDKN2A [PMID 10856241, 15688012]; IGF1.

Genes (3): CDKN2A, IGF1, JUNB